Glp1r: innate immunity interactions
Curated in InnateDB. Organism: Mus musculus.

- GPRASP1 interacts with Glp1r (physical association). pull down, PMID 15452121